EC 2.4.2.15: guanosine phosphorylase (BRENDA)
Reaction: guanosine + phosphate = guanine + alpha-D-ribose 1-phosphate
Class: Transferases > Glycosyltransferases > Pentosyltransferases
Synonyms: phosphorylase, guanosine
BRENDA pathways: purine metabolism
KEGG pathways: Purine metabolism
MetaCyc pathways: adenine and adenosine salvage III; adenosine nucleotides degradation II; guanine and guanosine salvage I; guanosine nucleotides degradation III; nucleoside and nucleotide degradation (archaea); purine deoxyribonucleosides degradation I; purine deoxyribonucleosides degradation II; purine ribonucleosides degradation

Yamada, E.W. The phosphorolysis of nucleosides by rabbit bone marrow (1961), J. Biol. Chem., 236, 3043-3046.
Organisms: Oryctolagus cuniculus
Natural substrates and products: guanosine + phosphate -> guanine + D-ribose 1-phosphate (enzyme may play an important role in the utilization by bone marrow of the corresponding preformed base and nucleoside reaching this tissue via blood)
Substrates and products: deoxyguanosine + phosphate -> guanine + deoxyribose 1-phosphate; guanosine + phosphate <=> guanine + D-ribose 1-phosphate (equilibrium constant is 0.019)
Activators (+): 2-mercaptoethanol (required for optimal activity)
Inhibitors (-): PCMB (0.2 mM, complete inhibition); Tris buffer (0.1 M, pH 7.5, 22% inhibition)
KM: 0.21 mM for deoxyguanosine; 0.216 mM for guanosine; 0.376 mM for phosphate (reaction with guanosine)
Specific activity: 4.87 µmol/min/mg
Source tissue: bone marrow; intestinal mucosa; liver
pH optimum: 7 (phosphorolysis of deoxyguanosine); 7-7.4 (phosphorolysis of guanosine)
pH range: 5-8.5 (pH 5.0: about 35% of activity maximum, pH 8.5: about 45% of activity maximum)
Storage: -10 C, stable for 1 month

Heyworth, P.G.; Gutteridge, W.E.; Ginger, C.D. Purine metabolism in Trichomonas vaginalis (1982), FEBS Lett., 141, 106-110.
Organisms: Trichomonas vaginalis
Substrates and products: guanosine + phosphate -> guanine + D-ribose 1-phosphate

Sato, T.; Utashima, S.; Yoshii, Y.; Hirata, K.; Kanda, S.; Onoda, Y.; Jin, J.; Xiao, S.; Minami, R.; Fukushima, H.; Noguchi, A.; Manabe, Y.; Fukase, K.; Atomi, H. A non-carboxylating pentose bisphosphate pathway in halophilic archaea (2022), Commun. Biol., 5, 1290.
Organisms: Halorubrum lacusprofundi
Natural substrates and products: guanosine + phosphate -> guanine + alpha-D-ribose 1-phosphate
Substrates and products: guanosine + phosphate -> guanine + alpha-D-ribose 1-phosphate (highest activity); the enzyme can recognize adenosine and inosine to a lower extent compared to guanosine
Inhibitors (-): KCl (enzyme activity is lower at higher KCl concentrations, however, the enzyme retains considerable guanosine phosphorylase activity even at 2-4M KCl)
KM: 0.056 mM for guanosine (at pH 7.5 and 30°C); 4.8 mM for phosphate (at pH 7.5 and 30°C)
pH optimum: 7.5
Temperature optimum: 30 °C
Names used: Hlac_2318; Urdpase1